Pathway figure: Signaling pathways involving molecular markers for human breast cancer
Paper: Classical and Novel Prognostic Markers for Breast Cancer and their Clinical Significance. Pankaj Taneja, et al. Clin Med Insights Oncol. 2010;4:15-34. PMC2883240, Figure 1
Candidate Homo sapiens genes, from OCR of the figure and alias matching: FOS, JUN, ATR, ATM, DMP1, CCND1, TBX2, TBX3, CDK4, MDM2, BRCA2, BRCA1, PCNA, DHFR

Caption: Signaling pathways involving molecular markers for human breast cancer. The green lines show cytoplasmic and nuclear membranes. HER2/neu is an orphan receptor that can be activated by overexpression or mutation of the transactivating domain (rat neu). Overexpression of HER2/neu results in enhanced cell survival and mitogenicity and its deregulation can lead to breast tumorigenesis. VEGF shows mitogenic activity by stimulating the Ras-Raf-Mapk and PI3K pathways. Erk activation by the Ras-Raf pathway leads to activation of the cyclin D1 promoter by Fos/Jun/Ets transcription factors. Cyclin D1 makes a complex with Cdk4/6 to phosphorylate Rb and release E2F proteins that regulate G1-S transition. Both cyclins E and A2 are direct targets for activating E2Fs. Activation of the PI3K-Akt pathway results in enhanced anti-apoptotic action through inhibition of the pro-apoptosis proteins (e.g. Bad, GSK3 and the transcription factor FKHR-L1, not shown). In addition, activation of the JAK-STAT pathway by HER2 leads to cell proliferation. A major mitogenic player acting downstream of HER2 is cyclin D1. As indicated, a number of pathways lead from the receptors to enhanced activation of cyclin D1, thereby promoting cell cycle progression. Of note, cyclin D1 also interacts with the ERα to promote its transcriptional activity in Cdk-independent fashion., Dmp1 (cyclin D binding myb-like protein 1; also named Dmtf1) is a haplo-insufficient tumor suppressor that regulates the Arf-Mdm2-p53 tumor surveillance pathway.,, Cyclin D1 is a negative regulator for Dmp1: however, it synergizes with Dmp1 on the Arf promoter. BRCA1/2 proteins are directly or indirectly phosphorylated by ATM/ATR kinases in response to DNA damage, which interact with p53 to stop the cell cycle by activating the p21Cip1/WAF1 promoter.Abbreviations: IKK, IκB kinase; Polα, DNA polymerase α; DHFR, dihydrofolate reductase; TK, thymidine kinase; TS, thymidylate synthase; PCNA, proliferating cell nuclear antigen; ER, estrogen receptor; PR, progesterone receptor; VEGF, vascular endothelial growth factor; IR, ionizing radiation; HU, hydroxyurea; ATM, ataxia-telangiectasia mutated; ATR, Ataxia telangiectasia and Rad3 related; Chk2, checkpoint homolog 2.
